# BOD1L1
Organism: Homo sapiens
Identifier: Q8NFC6
Protein name: Biorientation of chromosomes in cell division protein 1-like 1

Regulation collected from pathway and interaction resources:
ATM (Serine-protein kinase ATM) acts on BOD1L1 [SPIKE; PMID 17525332, 20164059]
Signalling regulators without a cited paper, each acts on BOD1L1: CDK2 [HPRD, PhosphoSite, iPTMnet]
AR (Androgen receptor) regulates transcription of BOD1L1 [HTRIdb; PMID 20610535]
Phosphorylation at Ser2905 by CDK2 [HPRD, PhosphoSite]
Phosphorylation at Ser2907 by CDK2 [HPRD, PhosphoSite]
Phosphorylation at Ser2908 by CDK2 [PhosphoSite]
Phosphorylation at Ser2909 by CDK2 [PhosphoSite]
Binding partners, no direction known: WDR5 [HINT, IntAct; PMID 24981860, 33961781]

Intercellular roles and location: intracellular